A biochemical reaction

[Equation]
3'-Phosphoadenylyl sulfate + Desulfo-A47934 <=> Adenosine 3',5'-bisphosphate + A47934

[Compounds]
  3'-Phosphoadenylyl sulfate (C00053, C10H15N5O13P2S)
  Adenosine 3',5'-bisphosphate (C00054, C10H15N5O10P2)
  A47934 (C12016, C58H44Cl3N7O21S)
  Desulfo-A47934 (C20759, C58H44Cl3N7O18)

[Substrate-product pairs]
  3'-Phosphoadenylyl sulfate / Adenosine 3',5'-bisphosphate (RC00007)
  A47934 / Desulfo-A47934 (RC00128)

This reaction is 3'-phosphoadenylyl-sulfate:desulfo-A47934 sulfotransferase.
KEGG reaction R10655

[Enzymes]
  desulfo-A47934 sulfotransferase (EC 2.8.2.36)

[Cross-references]
  RHEA: 40230
